Organism: Pseudomonas aeruginosa PAO1
Location: Unknown
General function: regulation of transcription, DNA-templated
Specific function: DNA binding, sequence-specific DNA binding transcription factor activity

## Gene Ontology
Function: DNA binding; sequence-specific DNA binding transcription factor activity
Process: regulation of transcription, DNA-templated

Protein: probable transcriptional regulator (PA3771)